Glycerophospholipid metabolism in Homo sapiens
Subsystem of Cardiac mitochondrion model, a genome-scale metabolic model of Homo sapiens. It holds 2 reactions.
The model file names no subsystems; reactions are grouped by the subsystem or pathway that their identifiers have in BiGG, VMH, KEGG or MetaCyc, so a group may be only a fragment of its pathway.

1. Choline phosphate cytididyltransferase (CHLPCTD), EC 2.7.7.15
   Choline phosphate C5H13NO4P + CTP C9H12N3O14P3 + H+ → CDPcholine C14H25N4O11P2 + Diphosphate  (cytosol)

2. Glycerol kinase (GLYKm), EC 2.7.1.30
   ATP C10H12N5O13P3 + Glycerol → ADP C10H12N5O10P2 + Glycerol 3-phosphate + H+  (mitochondrion)